Complex: IKK complex (Nemo, Ikkb)
Species: Rattus norvegicus
Database: CORUM
Description: NEMO molecules do not form a tripartite IKK complex with an IKKalpha-IKKbeta heterodimer. NEMO is able to form a complex with the monomeric forms of IKKalpha and IKKbeta.
Functions: regulation of I-kappaB kinase/NF-kappaB signaling
Purification: coimmunoprecipitation; cosedimentation through density gradients
Reference: PMID 17419723

Subunits (2):
- Ikbkb (inhibitor of nuclear factor kappa B kinase subunit beta): Inhibitor of nuclear factor kappa-B kinase subunit beta
- Ikbkg (inhibitor of nuclear factor kappa B kinase regulatory subunit gamma): NF-kappa-B essential modulator
